Caption: The molecule mechanisms of ZEA induced cell death. ZEA caused cell death through inducing cell apoptosis. ZEA induced cell apoptosis through ER stress, ROS and mitochondrial signaling pathway. Abbreviations: Zearalenone (ZEA); reactive oxygen species (ROS); AMP-activated protein kinase (AMPK); endoplasmic reticulum (ER) stress; Binding immunoglobulin protein (BiP); c-Jun amino terminal kinase (JNK); C/EBP homologous protein (CHOP); cytochrome c (cyto c); apoptosis inducing factor (AiF).
Paper: Zearalenone Promotes Cell Proliferation or Causes Cell Death?. Wanglong Zheng, et al. Toxins (Basel). 2018 May;10(5):184. PMC5983240, F3
Pathway figure: Molecule mechanisms of ZEA induced cell death
